Metabolically unhealthy Obesity
Key event 2129, AOP-Wiki

Level of organisation: Individual
Upstream events: Increase, Insulin resistance

Part of:
- ERa inactivation alters AT expansion and functions and leads to insulin resistance and metabolically unhealthy obesity (AOP 493, as adverse outcome)